Left side:
- 1-octadecanoyl-sn-glycero-3-phosphocholine [1-stearoyl-sn-glycero-3-phosphocholine]: CHEBI:73858; formula C26H54NO7P, charge 0; SMILES CCCCCCCCCCCCCCCCCC(=O)OC[C@@H](O)COP(=O)([O-])OCC[N+](C)(C)C
- (9Z)-octadecenoyl-CoA [oleoyl-CoA(4−)]: CHEBI:57387; formula C39H64N7O17P3S, charge -4; SMILES CCCCCCCC/C=C\CCCCCCCC(=O)SCCNC(=O)CCNC(=O)[C@H](O)C(C)(C)COP(=O)([O-])OP(=O)([O-])OC[C@H]1O[C@@H](n2cnc3c(N)ncnc32)[C@H](O)[C@@H]1OP(=O)([O-])[O-]
Right side:
- 1-octadecanoyl-2-(9Z-octadecenoyl)-sn-glycero-3-phosphocholine [1-stearoyl-2-oleoyl-sn-glycero-3-phosphocholine]: CHEBI:75034; formula C44H86NO8P, charge 0; SMILES CCCCCCCC/C=C\CCCCCCCC(=O)O[C@H](COC(=O)CCCCCCCCCCCCCCCCC)COP(=O)([O-])OCC[N+](C)(C)C
- CoA [coenzyme A(4−)]: CHEBI:57287; formula C21H32N7O16P3S, charge -4; SMILES CC(C)(COP(=O)([O-])OP(=O)([O-])OC[C@H]1O[C@@H](n2cnc3c(N)ncnc32)[C@H](O)[C@@H]1OP(=O)([O-])[O-])[C@@H](O)C(=O)NCCC(=O)NCCS
Reaction SMILES (left to right): CCCCCCCCCCCCCCCCCC(=O)OC[C@@H](O)COP(=O)([O-])OCC[N+](C)(C)C.CCCCCCCC/C=C\CCCCCCCC(=O)SCCNC(=O)CCNC(=O)[C@H](O)C(C)(C)COP(=O)([O-])OP(=O)([O-])OC[C@H]1O[C@@H](N2C=NC3=C2N=CN=C3N)[C@H](O)[C@@H]1OP(=O)([O-])[O-]>>CCCCCCCC/C=C\CCCCCCCC(=O)O[C@H](COC(=O)CCCCCCCCCCCCCCCCC)COP(=O)([O-])OCC[N+](C)(C)C.CC(C)(COP(=O)([O-])OP(=O)([O-])OC[C@H]1O[C@@H](N2C=NC3=C2N=CN=C3N)[C@H](O)[C@@H]1OP(=O)([O-])[O-])[C@@H](O)C(=O)NCCC(=O)NCCS
Status: approved, chemically balanced.

Enzymes curated in Swiss-Prot (4 proteins, 4 organisms):
- Mus musculus (Mouse): Mboat2, Membrane-bound glycerophospholipid O-acyltransferase 2 (Q8R3I2; physiological direction left-to-right; experimental; PMID:18287005)
- Gallus gallus (Chicken): mboat2, Membrane-bound glycerophospholipid O-acyltransferase 2 (Q5ZKL6; physiological direction left-to-right; by similarity)
- Homo sapiens (Human): MBOAT2, Membrane-bound glycerophospholipid O-acyltransferase 2 (Q6ZWT7; physiological direction left-to-right; by similarity)
- Rattus norvegicus (Rat): Mboat2, Membrane-bound glycerophospholipid O-acyltransferase 2 (Q3T1J2; physiological direction left-to-right; by similarity)

Literature: PMID:18287005

These participants make up RHEA:37519: 1-octadecanoyl-sn-glycero-3-phosphocholine + (9Z)-octadecenoyl-CoA = 1-octadecanoyl-2-(9Z-octadecenoyl)-sn-glycero-3-phosphocholine + CoA
Gene Ontology function: GO:0047184 1-acylglycerophosphocholine O-acyltransferase activity
Specific form of: a 1-acyl-sn-glycero-3-phosphocholine + (9Z)-octadecenoyl-CoA = a 1-acyl-2-(9Z)-octadecenoyl-sn-glycero-3-phosphocholine + CoA (RHEA:33359)
